Organism: Homo sapiens
Modification: dephosphorylation

Substrates and sites (the sources may list a subunit or partner of the modifying enzyme):
ABCB1: Ser683 [SIGNOR; PMID 24333728]

Enzyme: PIM1
Protein name: Serine/threonine-protein kinase pim-1